Ionotropic glutamate receptor pathway
Source: PANTHER, through Pathway Commons. Organism: Homo sapiens.
Genes (42): ADCY10, ADCY2, ADCY7, CAMK2A, CAMK2B, CAMK2D, GRIA1, GRIA2, GRIA3, GRIA4, GRIK1, GRIK2, GRIK3, GRIK4, GRIK5, GRIN1, GRIN2A, GRIN2B, GRIN2C, GRIN2D, GRIN3A, GRM2, GRM3, PICK1, SHANK1, SHANK3, SLC17A6, SLC17A8, SLC1A1, SLC1A2, SLC1A3, SLC1A6, SLC1A7, SNAP23, SNAP25, SNAP29, STX11, STX19, VAMP1, VAMP2, VAMP3, VAMP8
Small molecules (4): 3',5'-cyclic AMP; ATP(4-); calcium(2+); glutamate(2-)
The pairs below are inferred automatically from reactions and complexes. Any citations are for those, not for the pair itself.

Network:
- calcium(2+) affects SNAP23 [PMID 18692471, 21762455, 23613522, 24319447, 25083866]; SNAP25, SNAP29, STX11, STX19, VAMP1, VAMP2, VAMP3, VAMP8.
- glutamate(2-) affects GRIA1, GRIA2, GRIA3, GRIA4, GRIK1, GRIK2, GRIK3, GRIK4, GRIK5, GRIN1, GRIN2A, GRIN2B, GRIN2C, GRIN2D, GRIN3A, GRM2, GRM3, SHANK1, SHANK3, SLC17A6, SLC17A8, SLC1A1, SLC1A2, SLC1A3, SLC1A6, SLC1A7.
- ATP(4-) is consumed under control of ADCY10, ADCY7 [PMID 1427768, 1677768, 2001286, 2114169, 3104109, 6328915 and 32 more]; ADCY2 [PMID 1677768, 2001286, 2114169, 3104109, 6328915, 7589461 and 19 more]; GRM2, GRM3.
- ATP(4-) is used to produce 3',5'-cyclic AMP.
- Each of ADCY10, ADCY2, ADCY7 controls production of 3',5'-cyclic AMP [PMID 7814360, 12834807, 14734786].
- Each of GRM2, GRM3 controls production of 3',5'-cyclic AMP.
- Found in complexes with one another: GRIN1, SHANK1.
- Found in complexes with one another: GRIN2A, SHANK1.
- Found in complexes with one another: GRIN2B, SHANK1.
- Found in complexes with one another: GRIN2C, SHANK1.
- Found in complexes with one another: GRIN2D, SHANK1.
- Found in complexes with one another: GRIN3A, SHANK1.
- Found in complexes with one another: GRIN1, SHANK3.
- Found in complexes with one another: GRIN2A, SHANK3.
- Found in complexes with one another: GRIN2B, SHANK3.
- Found in complexes with one another: GRIN2C, SHANK3.
- Found in complexes with one another: GRIN2D, SHANK3.
- Found in complexes with one another: GRIN3A, SHANK3.
- Found in complexes with one another: GRIA1, GRIA2, GRIA4.
- Found in complexes with one another: GRIA2, GRIA3, GRIA4.
- Found in complexes with one another: CAMK2A, PICK1.
- Found in complexes with one another: CAMK2B, PICK1.
- Found in complexes with one another: CAMK2D, PICK1.